Pathway figure: Different types of IL-6 signallingIn classical signalling, IL-6 binds the membrane-bound IL-6R to form an IL-6–IL-6R complex, which subsequently associates with gp130 to generate signal transduction via the JAK–STAT pathway
Paper: Interleukin-6: obstacles to targeting a complex cytokine in critical illness. Oliver J McElvaney, et al. Lancet Respir Med. 2021 Apr 16  PMC8051931, F2
Possible Homo sapiens genes, matched automatically to the figure's text: IL6, IL6R, IL6ST, LRPPRC

Caption: The different types of IL-6 signallingIn classical signalling, IL-6 binds the membrane-bound IL-6R to form an IL-6–IL-6R complex, which subsequently associates with gp130 to generate signal transduction via the JAK–STAT pathway. IL-6 can also bind to soluble forms of the IL-6R before converging on gp130 (trans-signalling), or be trans-presented from dendritic cells via their membrane-bound IL-6R to T cells (trans-presentation). In general terms, classical signalling causes the physiological, anti-inflammatory, and pro-resolution effects of IL-6, with the pathological effects of the cytokine mediated by trans-signalling and trans-presentation. Importantly, monoclonal antibodies against IL-6R, such as tocilizumab, do not discriminate between these signalling types, and instead block all IL-6 signalling. gp130=glycoprotein 130. IL-6=interleukin-6. IL-6R=interleukin-6 receptor. JAK=Janus kinase. sIL-6R=soluble interleukin-6 receptor. STAT=signal transducer and activator of transcription.
